Thiobenzamide
KEGG compound C16281

## Properties
Formula: C7H7NS
Exact mass: 137.0299
Mol weight: 137.20

## Reactions
Thiobenzamide + Oxygen + NADPH + H+ <=> Thiobenzamide S-oxide + NADP+ + H2O (R07836, EC 1.14.13.-)

## Pathways
Aminobenzoate degradation (map00627)
Microbial metabolism in diverse environments (map01120)

## Cross-references
CAS: 2227-79-4
PubChem: 47205589
ChEBI: 80418
J-GLOBAL: J29.488H
